Reaction class: C1x-C8x:*-*:C1y+C5x-C8y+C8y; C1x-C8x:*-*:C1y+C8y-C8y+C8y; C1y-C8y:*-*:C1x+C1x+O1a-C8x+C8x+O1a; C5x-C8y:*-*:C1x+C8y+O5x-C8x+C8y+O1a
KEGG reaction class RC00802 (atom-type changes at the reaction centre, the different atoms and the matched atoms)

[Substrate-product pairs]
- Scytalone / 1,3,6,8-Naphthalenetetrol
- 1,3,8-Naphthalenertriol / Vermelone

[Reactions]
- Scytalone + NADP+ <=> 1,3,6,8-Naphthalenetetrol + NADPH + H+ (R02906)
- Vermelone + NADP+ <=> 1,3,8-Naphthalenertriol + NADPH + H+ (R03322)

[Orthologs]
- tetrahydroxynaphthalene reductase [EC:1.1.1.252] (K17739)
